pelargonic acid
Mus musculus, Comparative Toxicogenomics Database, MeSH C008776

Pelargonic acid results in increased expression of mRNA:
- Cd47, Cox8b, Dcpp2, Dnajb6, Fus, Gadd45b, Hsp90ab1, Hspa4, Ifi204, Ifna5, Ifnb1, Il12b, Il15, Il1b, Il1rl1, Il2, Il3, Il7, L1Md-A1, Mucl1, Mup4, Rcn1, Rhoa, Smad1, Srsf7, Usp8, Ywhaq (PMID 11379042)
- Gzmb, Il12a, Il1a, Tnf (PMID 18652873)

Pelargonic acid affects the expression of mRNA:
- Aicda, Ccna2, Ccnb1, Ccne2, Ccr4, Cd207, Cd5l, Cdk1, Ctla4, Il12b, Il2ra, Il4, Itgav, Lgals7, Mcpt8, Mki67, Timd2 (PMID 22302311)

Pelargonic acid results in decreased expression of mRNA:
- Bpifa2, Cacnb3, Cyp2f2, Eno3, Gzmb, Hnrnph3, Map3k7, Nfkb1, Prol1 (PMID 11379042)
- Ccl21d, Ly6i (PMID 18242016)

Pelargonic acid results in increased expression of protein:
- Il12b, Il1b (PMID 18652873)

Pelargonic acid results in increased activity of protein:
- Or51a5 (PMID 15598656)

Interactions in context:
- octanoic acid promotes the reaction [pelargonic acid results in increased activity of OR51A5 protein] (PMID 15598656)
- octanoic acid promotes the reaction [[pelargonic acid results in increased activity of OR51A5 protein] which results in increased abundance of Cyclic AMP] (PMID 15598656)
- [pelargonic acid results in increased activity of OR51A5 protein] which results in increased abundance of Cyclic AMP (PMID 15598656)

Effects on cell and tissue processes:
- [Glyphosate affects fatty acid metabolic process] which results in decreased abundance of pelargonic acid, in Testis (PMID 37087751)
- [[morin results in decreased T-helper 17 cell lineage commitment] which affects fatty acid metabolic process] which results in decreased abundance of pelargonic acid, in T-Lymphocytes, Cells, Cultured (PMID 36121554)
- [pelargonic acid results in increased activity of OR51A5 protein] which results in increased positive regulation of calcium ion import across plasma membrane, in HeLa Cells (PMID 15598656)
- [morin results in decreased T-helper 17 cell lineage commitment] which results in decreased abundance of pelargonic acid, in T-Lymphocytes, Cells, Cultured (PMID 36121554)
